Text mining of the figure suggests these Homo sapiens genes: SPINK7, ABCC9, MAL, CLEC3A, TXLNB, TIAM1, IL1A, PDE1C, SLITRK3, ABCG5, SYNM, DYNAP, KCNN3, DSG3, TMEM255A, MYEF2, PLN, UPK1A, ADH1B, AKAP12, FOS, MPP7, ATP2B4, CASR, RGMB, MAPK10, DTNA, AR, GRID2, RGS4, CADM2, SFRP1, TMPRSS11A, SMLR1, LTF, SLC9A4, EPM2A, TMEM74, GLUL, KLF2, DSTN, PRDM1, DUSP19, PIM2, GRIA2, GRIK3, SOX6, NR4A3, SDR9C7, HEYL, MYOM2, DZIP1, PI15, SYT14, E2F7, NHS, SATB2, ZNF99, ERP27, FBN3, MZT1, CTSV, MGA, IL2RA, CADPS, SIX4, DMP1, KLK2, GINS4, ABHD1, CLSPN, GPR19, MTBP, RIPK2, BYSL, RAG2, SCN8A, SOX4, ANLN, MC2R, RBL1, ERMN, SOX2, CCDC17, DLK1

Paper: PMC9498168
Pathway figure: MiR-942-3p as a Potential Prognostic Marker of Gastric Cancer Associated with AR and MAPK/ERK Signaling Pathway
